# Furofoline I
KEGG compound C10681

[Properties]
  Formula: C16H11NO3
  Exact mass: 265.0739
  Mol weight: 265.26

[Classification]
  Phytochemical compounds > Alkaloids > Alkaloids derived from tryptophan and anthranilic acid > Acridone alkaloids

[Cross-references]
  CAS: 6254-22-4
  PubChem: 12864
  ChEBI: 5197
  KNApSAcK: C00002163 C00024253
  J-GLOBAL: J18.201J
